Pathway figure: Indirect (classical) and direct (novel) mechanisms of PIP2 action on BK channel currents
Paper: Direct Regulation of BK Channels by Phosphatidylinositol 4,5-Bisphosphate as a Novel Signaling Pathway. Thirumalini Vaithianathan, et al. J Gen Physiol. 2008 Jul;132(1):13-28. PMC2442183, F8

Caption: Indirect (classical) and direct (novel) mechanisms of PIP2 action on BK currents. Activated PLC via Gq, determined by either ligand binding to a Gq-coupled receptor (GPCR) or constitutive activity, cleaves PIP2 into PIP3, IP3, and DAG. IP3 releases Ca2+ from the sarcoplasmic reticulum (SR), raising Ca2+i, whereas DAG activates PKC in the presence of Ca2+. BK channel modulation by PKC and Ca2+i controls the degree of vascular myocyte contraction. Therefore, by generating DAG and IP3, PIP2 indirectly modulates BK channels and, thus, vascular tone. We demonstrate that PIP2 itself and other membrane phosphoinositides directly activate BK channels, that is, in the absence of cell integrity or organelles or in the continuous presence of cytosolic messengers. This activation involves the negative charges of the phosphoinositide headgroup and the sequence of positive residues RKK in the cbv1 S6–S7 cytosolic linker. However, PIP2 activation is drastically and distinctly amplified by the channel accessory subunit of the β1 type, which is abundantly expressed in smooth muscle. In intact myocytes, inhibition of PLC by U73122 increases paxilline-sensitive BK currents in the presence of a PI3 kinase blocker (wortmannin), PKC inhibitor (Ro 31-8220), and a selective blocker of the sarcoplasmic reticulum Ca2+-ATPase (thapsigargin). Under these conditions, PLC inhibition increases membrane PIP2 (), which leads to increased BK current in the intact cell (see main text).
